Leukotriene B4 + NADP+ <=> 12-Keto-leukotriene B4 + H+ + NADPH
KEGG reaction R03864

Equation
Leukotriene B4 + NADP+ <=> 12-Keto-leukotriene B4 + H+ + NADPH

Compounds
- NADPH (C00005, C21H30N7O17P3)
- NADP+ (C00006, C21H29N7O17P3)
- H+ (C00080, H)
- Leukotriene B4 (C02165, C20H32O4)
- 12-Keto-leukotriene B4 (C05949, C20H30O4)

Substrate-product pairs
- NADPH / NADP+ (RC00001)
- Leukotriene B4 / 12-Keto-leukotriene B4 (RC00241)

Pathways
- Arachidonic acid metabolism (map00590)

Enzymes
- 13,14-dehydro-15-oxoprostaglandin 13-reductase (EC 1.3.1.48)

Orthologs
- prostaglandin reductase 3 (PTGR3, ZADH2, K07119): human PTGR3
- prostaglandin reductase 1 (PTGR1, LTB4DH, K13948): human PTGR1
- prostaglandin reductase 2 (PTGR2, ZADH1, K13949): human PTGR2

Comment
- NAD+ (see R03863)

References
- Mesa J et al. Human prostaglandin reductase 1 (PGR1): Substrate specificity, inhibitor analysis and site-directed mutagenesis. Chem Biol Interact 234:105-13 (2015) PMID:25619643
